Reaction: GTP + Fructose <-> GDP + Fructose 6-phosphate (SABIO-RK)

Solanum tuberosum: fructokinase (EC 2.7.1.4).
  Fructose + GTP => GDP + Fructose 6-phosphate; rate law Michaelis-Menten; pH 8.5, 25 °C; Km(GTP) 0.000132 M, concentration(Fructose) 0.002 M, Vmax/Km(GTP) 0.9467 katal M^-1 g^-1, Vmax 0.000125 katal g^-1
  Fructose + GTP => Fructose 6-phosphate + GDP; rate law Michaelis-Menten; pH 8.5, 25 °C; Vmax 0.0001867 katal g^-1, concentration(Fructose) 0.002 M, Vmax/Km(GTP) 0.7433 katal M^-1 g^-1, Km(GTP) 0.000251 M
  Fructose + GTP => GDP + Fructose 6-phosphate; rate law Michaelis-Menten; pH 8.5, 25 °C; Km(GTP) 0.000172 M, Vmax 1e-05 katal g^-1, Vmax/Km(GTP) 0.05833 katal M^-1 g^-1, concentration(Fructose) 0.002 M